EC 1.1.1.215, gluconate 2-dehydrogenase (SABIO-RK enzyme)
Other names: D-gluconate:NADP+ oxidoreductase; 2-keto-D-gluconate reductase; 2-ketogluconate reductase
Class: Oxidoreductases > Acting on the CH-OH group of donors > With NAD(+) or NADP(+) as acceptor

Reactions measured:
- NADP+ + D-Gluconate <-> H+ + NADPH + 2-Dehydro-D-gluconate